Pathway figure: Proteomics-Based Studies Identify the Metallothionein-2A as a Potential Target of Thioxo-Tetrahydropyrimidine Derivatives in Hepatocellular Carcinoma
Paper: Proteomics-Based
Studies Identify the Metallothionein-2A
as a Potential Target of Thioxo-Tetrahydropyrimidine Derivatives in
Hepatocellular Carcinoma. Kittisak Sripha, et al. ACS Omega. 2026 Feb 24;11(9). PMC12980175, F1

Caption: Synthesis pathway and yields of the synthesized compounds
